# Guanine nucleotide exchange factor DBS (gene MCF2L, UniProt O15068, HMDBP08479, locus 13q34); also called DBL's big sister, MCF2-transforming sequence-like protein

Organism: Homo sapiens
Location: Cell membrane; Cytoplasm; Peripheral membrane protein; Cytoplasmic side
General function: Involved in Rho guanyl-nucleotide exchange factor activity
Specific function: Guanine nucleotide exchange factor that potentially links pathways that signal through RAC1, RHOA and CDC42. Catalyzes guanine nucleotide exchange on RHOA and CDC42 and interacts specifically with the GTP-bound form of RAC1, suggesting that it functions as an effector of RAC1. May also participate in axonal transport in the brain. Becomes activated and highly tumorigenic by truncation of the N-terminus. Isoform 5 activates CDC42
Domains: PH (PF00169), SH3_2 (PF07653), RhoGEF (PF00621), Spectrin (PF00435)

## Associated metabolites
Guanosine triphosphate; Guanosine diphosphate; Guanosine monophosphate

## Gene Ontology
Component: intracellular; cell part
Function: small gtpase regulator activity; guanyl-nucleotide exchange factor activity; gtpase regulator activity; nucleoside-triphosphatase regulator activity; ras guanyl-nucleotide exchange factor activity; rho guanyl-nucleotide exchange factor activity; enzyme regulator activity
Process: biological regulation; regulation of rho protein signal transduction; regulation of ras protein signal transduction; regulation of small gtpase mediated signal transduction; regulation of signal transduction; regulation of cell communication; regulation of biological process; regulation of cellular process; signaling pathway; signaling; intracellular signaling pathway

## References
PMID 14702039, PMID 15489334, PMID 18220336, PMID 15057823, PMID 9205841, PMID 15157669